Pathway figure: Emerging Roles of lncRNAs Regulating RNA-Mediated Type-I Interferon Signaling Pathway
Paper: Emerging Roles of lncRNAs Regulating RNA-Mediated Type-I Interferon Signaling Pathway. Xiaoxin Ji, et al. Front Immunol. 2022;13:811122. PMC8914027, F5
Text mining of the figure suggests these Homo sapiens genes: GSTM1, IRF3, OPTN, TBK1, MAVS, TRAF3, RBCK1, PPA2, RRM1, MALAT1, RRM2
Text mining of the figure suggests these Mus musculus genes: Gstm1, Irf3, Optn, Tbk1, Mavs, Traf3, Rbck1, Ppa2, Rrm1, Malat1, Rrm2

Caption: LncRNAs regulate downstream cascades for IFN-I activation. LncRNA-GM targets GSTM1 to disrupt GSTM1-directed S-glutathionylation of TBK1 (SSG), thus promoting TBK1 for its kinase activity. LncRNA MaIL1 targets OPTN to facilitate OPTN-TBK1 binding for TBk1 kinase activity. LncRNA OASL-IT1, lncRNA-ISIR, and lncLrrc55-AS facilitate IRF3 phosphorylation. LncRNA Malat1 downregulates IRF3 abundance by targeting TDP43. LncRNA-MxA inhibits IRF3 binding onto the IFN promoter region. Five-sided star represents phosphorylation modification. LncRNA in blue represents negative regulators; lncRNA in red is positive regulators for IFN signaling.
